Organism: Pseudomonas aeruginosa PAO1
Source: PAMDB

## Proteins
lipoate synthase lipoic acid synthetase (lis, PA3996); Octanoyltransferase (lipB, PA3997)

## Metabolites
H+; S-adenosyl-L-methionine; 5%27-deoxyadenosine; L-methionine

Pathway: lipoate biosynthesis and incorporation III (Bacillus) (PWY-6987)